coiled-coil domain-containing protein 78
KEGG ortholog K23693
Symbol: CCDC78

Diseases:
  Centronuclear myopathy (H00700)

Functional classification:
  KEGG Orthology (KO) > Brite Hierarchies > Protein families: genetic information processing > Chromosome and associated proteins
  Chromosome and associated proteins > Eukaryotic type > Centrosome formation proteins > Other centriole associated proteins

Genes in model organisms:
  Homo sapiens (human): CCDC78
  Mus musculus (house mouse): Ccdc78
  Rattus norvegicus (rat): Ccdc78
  Danio rerio (zebrafish): ccdc78

References:
  Majczenko K et al. Dominant mutation of CCDC78 in a unique congenital myopathy with prominent internal nuclei and atypical cores. Am J Hum Genet 91:365-71 (2012) PMID:22818856
